# VPS41
Organism: Homo sapiens
Identifier: P49754
Protein name: Vacuolar protein sorting-associated protein 41 homolog

Regulation collected from pathway and interaction resources:
1. BIRC6+RPS27A complex activates VPS41 [SIGNOR; PMID 34199813]
2. BIRC6+UBA52 complex activates VPS41 [SIGNOR; PMID 34199813]
3. BIRC6+UBB complex activates VPS41 [SIGNOR; PMID 34199813]
4. BIRC6+UBC complex activates VPS41 [SIGNOR; PMID 34199813]
5. RPS27A+UBE2A complex activates VPS41 [SIGNOR; PMID 34199813]
6. RPS27A+UBE2B complex activates VPS41 [SIGNOR; PMID 34199813]
7. RPS27A+UBE2C complex activates VPS41 [SIGNOR; PMID 34199813]
8. RPS27A+UBE2D1 complex activates VPS41 [SIGNOR; PMID 34199813]
9. RPS27A+UBE2D2 complex activates VPS41 [SIGNOR; PMID 34199813]
10. RPS27A+UBE2D3 complex activates VPS41 [SIGNOR; PMID 34199813]
11. RPS27A+UBE2D4 complex activates VPS41 [SIGNOR; PMID 34199813]
12. RPS27A+UBE2E1 complex activates VPS41 [SIGNOR; PMID 34199813]
13. RPS27A+UBE2E2 complex activates VPS41 [SIGNOR; PMID 34199813]
14. RPS27A+UBE2E3 complex activates VPS41 [SIGNOR; PMID 34199813]
15. RPS27A+UBE2G1 complex activates VPS41 [SIGNOR; PMID 34199813]
16. RPS27A+UBE2G2 complex activates VPS41 [SIGNOR; PMID 34199813]
17. RPS27A+UBE2H complex activates VPS41 [SIGNOR; PMID 34199813]
18. RPS27A+UBE2I complex activates VPS41 [SIGNOR; PMID 34199813]
19. RPS27A+UBE2J1 complex activates VPS41 [SIGNOR; PMID 34199813]
20. RPS27A+UBE2J2 complex activates VPS41 [SIGNOR; PMID 34199813]
21. RPS27A+UBE2K complex activates VPS41 [SIGNOR; PMID 34199813]
22. RPS27A+UBE2L3 complex activates VPS41 [SIGNOR; PMID 34199813]
23. RPS27A+UBE2L5 complex activates VPS41 [SIGNOR; PMID 34199813]
24. RPS27A+UBE2L6 complex activates VPS41 [SIGNOR; PMID 34199813]
25. RPS27A+UBE2M complex activates VPS41 [SIGNOR; PMID 34199813]
26. RPS27A+UBE2N complex activates VPS41 [SIGNOR; PMID 34199813]
27. RPS27A+UBE2NL complex activates VPS41 [SIGNOR; PMID 34199813]
28. RPS27A+UBE2Q1 complex activates VPS41 [SIGNOR; PMID 34199813]
29. RPS27A+UBE2Q2 complex activates VPS41 [SIGNOR; PMID 34199813]
30. RPS27A+UBE2R2 complex activates VPS41 [SIGNOR; PMID 34199813]
31. RPS27A+UBE2S complex activates VPS41 [SIGNOR; PMID 34199813]
32. RPS27A+UBE2T complex activates VPS41 [SIGNOR; PMID 34199813]
33. RPS27A+UBE2U complex activates VPS41 [SIGNOR; PMID 34199813]
34. RPS27A+UBE2V1 complex activates VPS41 [SIGNOR; PMID 34199813]
35. RPS27A+UBE2V2 complex activates VPS41 [SIGNOR; PMID 34199813]
36. RPS27A+UBE2W complex activates VPS41 [SIGNOR; PMID 34199813]
37. RPS27A+UBE2Z complex activates VPS41 [SIGNOR; PMID 34199813]
38. UBA52+UBE2A complex activates VPS41 [SIGNOR; PMID 34199813]
39. UBA52+UBE2B complex activates VPS41 [SIGNOR; PMID 34199813]
40. UBA52+UBE2C complex activates VPS41 [SIGNOR; PMID 34199813]
41. UBA52+UBE2D1 complex activates VPS41 [SIGNOR; PMID 34199813]
42. UBA52+UBE2D2 complex activates VPS41 [SIGNOR; PMID 34199813]
43. UBA52+UBE2D3 complex activates VPS41 [SIGNOR; PMID 34199813]
44. UBA52+UBE2D4 complex activates VPS41 [SIGNOR; PMID 34199813]
45. UBA52+UBE2E1 complex activates VPS41 [SIGNOR; PMID 34199813]
46. UBA52+UBE2E2 complex activates VPS41 [SIGNOR; PMID 34199813]
47. UBA52+UBE2E3 complex activates VPS41 [SIGNOR; PMID 34199813]
48. UBA52+UBE2G1 complex activates VPS41 [SIGNOR; PMID 34199813]
49. UBA52+UBE2G2 complex activates VPS41 [SIGNOR; PMID 34199813]
50. UBA52+UBE2H complex activates VPS41 [SIGNOR; PMID 34199813]
51. UBA52+UBE2I complex activates VPS41 [SIGNOR; PMID 34199813]
52. UBA52+UBE2J1 complex activates VPS41 [SIGNOR; PMID 34199813]
53. UBA52+UBE2J2 complex activates VPS41 [SIGNOR; PMID 34199813]
54. UBA52+UBE2K complex activates VPS41 [SIGNOR; PMID 34199813]
55. UBA52+UBE2L3 complex activates VPS41 [SIGNOR; PMID 34199813]
56. UBA52+UBE2L5 complex activates VPS41 [SIGNOR; PMID 34199813]
57. UBA52+UBE2L6 complex activates VPS41 [SIGNOR; PMID 34199813]
58. UBA52+UBE2M complex activates VPS41 [SIGNOR; PMID 34199813]
59. UBA52+UBE2N complex activates VPS41 [SIGNOR; PMID 34199813]
60. UBA52+UBE2NL complex activates VPS41 [SIGNOR; PMID 34199813]
61. UBA52+UBE2Q1 complex activates VPS41 [SIGNOR; PMID 34199813]
62. UBA52+UBE2Q2 complex activates VPS41 [SIGNOR; PMID 34199813]
63. UBA52+UBE2R2 complex activates VPS41 [SIGNOR; PMID 34199813]
64. UBA52+UBE2S complex activates VPS41 [SIGNOR; PMID 34199813]
65. UBA52+UBE2T complex activates VPS41 [SIGNOR; PMID 34199813]
66. UBA52+UBE2U complex activates VPS41 [SIGNOR; PMID 34199813]
67. UBA52+UBE2V1 complex activates VPS41 [SIGNOR; PMID 34199813]
68. UBA52+UBE2V2 complex activates VPS41 [SIGNOR; PMID 34199813]
69. UBA52+UBE2W complex activates VPS41 [SIGNOR; PMID 34199813]
70. UBA52+UBE2Z complex activates VPS41 [SIGNOR; PMID 34199813]
71. UBB+UBE2A complex activates VPS41 [SIGNOR; PMID 34199813]
72. UBB+UBE2B complex activates VPS41 [SIGNOR; PMID 34199813]
73. UBB+UBE2C complex activates VPS41 [SIGNOR; PMID 34199813]
74. UBB+UBE2D1 complex activates VPS41 [SIGNOR; PMID 34199813]
75. UBB+UBE2D2 complex activates VPS41 [SIGNOR; PMID 34199813]
76. UBB+UBE2D3 complex activates VPS41 [SIGNOR; PMID 34199813]
77. UBB+UBE2D4 complex activates VPS41 [SIGNOR; PMID 34199813]
78. UBB+UBE2E1 complex activates VPS41 [SIGNOR; PMID 34199813]
79. UBB+UBE2E2 complex activates VPS41 [SIGNOR; PMID 34199813]
80. UBB+UBE2E3 complex activates VPS41 [SIGNOR; PMID 34199813]
81. UBB+UBE2G1 complex activates VPS41 [SIGNOR; PMID 34199813]
82. UBB+UBE2G2 complex activates VPS41 [SIGNOR; PMID 34199813]
83. UBB+UBE2H complex activates VPS41 [SIGNOR; PMID 34199813]
84. UBB+UBE2I complex activates VPS41 [SIGNOR; PMID 34199813]
85. UBB+UBE2J1 complex activates VPS41 [SIGNOR; PMID 34199813]
86. UBB+UBE2J2 complex activates VPS41 [SIGNOR; PMID 34199813]
87. UBB+UBE2K complex activates VPS41 [SIGNOR; PMID 34199813]
88. UBB+UBE2L3 complex activates VPS41 [SIGNOR; PMID 34199813]
89. UBB+UBE2L5 complex activates VPS41 [SIGNOR; PMID 34199813]
90. UBB+UBE2L6 complex activates VPS41 [SIGNOR; PMID 34199813]
91. UBB+UBE2M complex activates VPS41 [SIGNOR; PMID 34199813]
92. UBB+UBE2N complex activates VPS41 [SIGNOR; PMID 34199813]
93. UBB+UBE2NL complex activates VPS41 [SIGNOR; PMID 34199813]
94. UBB+UBE2Q1 complex activates VPS41 [SIGNOR; PMID 34199813]
95. UBB+UBE2Q2 complex activates VPS41 [SIGNOR; PMID 34199813]
96. UBB+UBE2R2 complex activates VPS41 [SIGNOR; PMID 34199813]
97. UBB+UBE2S complex activates VPS41 [SIGNOR; PMID 34199813]
98. UBB+UBE2T complex activates VPS41 [SIGNOR; PMID 34199813]
99. UBB+UBE2U complex activates VPS41 [SIGNOR; PMID 34199813]
100. UBB+UBE2V1 complex activates VPS41 [SIGNOR; PMID 34199813]
101. UBB+UBE2V2 complex activates VPS41 [SIGNOR; PMID 34199813]
102. UBB+UBE2W complex activates VPS41 [SIGNOR; PMID 34199813]
103. UBB+UBE2Z complex activates VPS41 [SIGNOR; PMID 34199813]
104. UBC+UBE2A complex activates VPS41 [SIGNOR; PMID 34199813]
105. UBC+UBE2B complex activates VPS41 [SIGNOR; PMID 34199813]
106. UBC+UBE2C complex activates VPS41 [SIGNOR; PMID 34199813]
107. UBC+UBE2D1 complex activates VPS41 [SIGNOR; PMID 34199813]
108. UBC+UBE2D2 complex activates VPS41 [SIGNOR; PMID 34199813]
109. UBC+UBE2D3 complex activates VPS41 [SIGNOR; PMID 34199813]
110. UBC+UBE2D4 complex activates VPS41 [SIGNOR; PMID 34199813]
111. UBC+UBE2E1 complex activates VPS41 [SIGNOR; PMID 34199813]
112. UBC+UBE2E2 complex activates VPS41 [SIGNOR; PMID 34199813]
113. UBC+UBE2E3 complex activates VPS41 [SIGNOR; PMID 34199813]
114. UBC+UBE2G1 complex activates VPS41 [SIGNOR; PMID 34199813]
115. UBC+UBE2G2 complex activates VPS41 [SIGNOR; PMID 34199813]
116. UBC+UBE2H complex activates VPS41 [SIGNOR; PMID 34199813]
117. UBC+UBE2I complex activates VPS41 [SIGNOR; PMID 34199813]
118. UBC+UBE2J1 complex activates VPS41 [SIGNOR; PMID 34199813]
119. UBC+UBE2J2 complex activates VPS41 [SIGNOR; PMID 34199813]
120. UBC+UBE2K complex activates VPS41 [SIGNOR; PMID 34199813]
121. UBC+UBE2L3 complex activates VPS41 [SIGNOR; PMID 34199813]
122. UBC+UBE2L5 complex activates VPS41 [SIGNOR; PMID 34199813]
123. UBC+UBE2L6 complex activates VPS41 [SIGNOR; PMID 34199813]
124. UBC+UBE2M complex activates VPS41 [SIGNOR; PMID 34199813]
125. UBC+UBE2N complex activates VPS41 [SIGNOR; PMID 34199813]
126. UBC+UBE2NL complex activates VPS41 [SIGNOR; PMID 34199813]
127. UBC+UBE2Q1 complex activates VPS41 [SIGNOR; PMID 34199813]
128. UBC+UBE2Q2 complex activates VPS41 [SIGNOR; PMID 34199813]
129. UBC+UBE2R2 complex activates VPS41 [SIGNOR; PMID 34199813]
130. UBC+UBE2S complex activates VPS41 [SIGNOR; PMID 34199813]
131. UBC+UBE2T complex activates VPS41 [SIGNOR; PMID 34199813]
132. UBC+UBE2U complex activates VPS41 [SIGNOR; PMID 34199813]
133. UBC+UBE2V1 complex activates VPS41 [SIGNOR; PMID 34199813]
134. UBC+UBE2V2 complex activates VPS41 [SIGNOR; PMID 34199813]
135. UBC+UBE2W complex activates VPS41 [SIGNOR; PMID 34199813]
136. UBC+UBE2Z complex activates VPS41 [SIGNOR; PMID 34199813]
137. AR (Androgen receptor) regulates transcription of VPS41 [HTRIdb; PMID 20610535]
138. FOXP3 (Forkhead box protein P3) regulates transcription of VPS41 [HTRIdb; PMID 20554955]
139. Binding partners, no direction known: PLEKHM1 [HINT, IntAct; PMID 25500191, 28325809, 33452816]; VPS11 [HINT, IntAct; PMID 25500191, 33422265, 33961781]; VPS18 [HINT, IntAct, Lit-BM-17; PMID 23901104, 26496610, 28931724, 33422265, 33961781, 35271311, 25783203, 26186194, 26463206]

Intercellular roles and location: intracellular